Reaction: diphosphate (MNXM11) + AMP (MNXM728294) + (3R)-3-amino-3-phenylpropanoyl-CoA (MNXM738713) = ATP (MNXM3) + CoA (MNXM727276) + L-beta-phenylalanine (MNXM97137)
Mass and charge balanced.
Compounds:
- diphosphate (MNXM11; chebi:33019), HO7P2, charge -3, SMILES [H]OP(=O)([O-])OP(=O)([O-])[O-]
- AMP (MNXM728294; chebi:456215), C10H12N5O7P, charge -2, SMILES NC1=NC=NC2=C1N=CN2[C@@H]1O[C@H](COP(=O)([O-])[O-])[C@@H](O)[C@H]1O
- (3R)-3-amino-3-phenylpropanoyl-CoA (MNXM738713; chebi:79188), C30H42N8O17P3S, charge -3, SMILES CC(C)(COP(=O)([O-])OP(=O)([O-])OC[C@H]1O[C@@H](N2C=NC3=C2N=CN=C3N)[C@H](O)[C@@H]1OP(=O)([O-])[O-])[C@@H](O)C(=O)NCCC(=O)NCCSC(=O)C[C@@H]([NH3+])C1=CC=CC=C1
- ATP (MNXM3; chebi:30616), C10H12N5O13P3, charge -4, SMILES NC1=NC=NC2=C1N=CN2[C@@H]1O[C@H](COP(=O)([O-])OP(=O)([O-])OP(=O)([O-])[O-])[C@@H](O)[C@H]1O
- CoA (MNXM727276; chebi:57287), C21H32N7O16P3S, charge -4, SMILES CC(C)(COP(=O)([O-])OP(=O)([O-])OC[C@H]1O[C@@H](N2C=NC3=C2N=CN=C3N)[C@H](O)[C@@H]1OP(=O)([O-])[O-])[C@@H](O)C(=O)NCCC(=O)NCCS
- L-beta-phenylalanine (MNXM97137; chebi:67158), C9H11NO2, charge 0, SMILES [NH3+][C@H](CC(=O)[O-])C1=CC=CC=C1

The same reaction in each source database:
- MetaCyc: (3R)-beta-phenylalanine + ATP + coenzyme A => (3R)-3-amino-3-phenylpropanoyl-CoA + AMP + diphosphate
- ModelSEED: ATP + CoA + L-beta-Phenylalanine = PPi + AMP + H+ + (3R)-3-amino-3-phenylpropanoyl-CoA

Names: phenylalanine CoA ligase
EC numbers: 6.2.1
Source identifiers: MetaCyc RXN-13485, ModelSEED rxn42053
MetaNetX MNXR118116
